Regulator: MARK4
Type: protein
Organism: Homo sapiens
Identifier: Q96L34
Protein name: MAP/microtubule affinity-regulating kinase 4

Targets:
MARK4 up-regulates the activity of ODF2 by phosphorylation. PMID 23400999
MARK4 down-regulates the activity of MAPT by phosphorylation at Ser262, Thr231. PMID 21204788
MARK4 down-regulates the activity of MAPT by phosphorylation at Ser353. PMID 21204788
MARK4 down-regulates the activity of MAPT by phosphorylation at Ser396, Ser420. PMID 21204788
MARK4 down-regulates the activity of TNK1 by phosphorylation at Ser502. PMID 34504101